MNXR179920: R_Intracellular_Lauroyl_CoA_transport_between_cytosol_and_peroxisome

Reaction: dodecanoyl-CoA [side 1] = dodecanoyl-CoA [side 2]
Mass and charge balanced. Transport between compartments.
Compounds:
- dodecanoyl-CoA (MNXM1092909; chebi:57375), C33H54N7O17P3S, charge -4, SMILES CCCCCCCCCCCC(=O)SCCNC(=O)CCNC(=O)[C@H](O)C(C)(C)COP(=O)([O-])OP(=O)([O-])OC[C@H]1O[C@@H](N2C=NC3=C2N=CN=C3N)[C@H](O)[C@@H]1OP(=O)([O-])[O-]

The same reaction in each source database:
- ModelSEED rxn31603 (R_Intracellular_Lauroyl_CoA_transport_between_cytosol_and_peroxisome; R_Intracellular_Lauroyl_CoA_transport; R_cx_Trasport_C01832): Lauroyl-CoA [inside] = Lauroyl-CoA [outside]
- ModelSEED rxn32638 (R_Intracellular_Lauroyl_CoA_transport; TR_met948_c_p): Lauroyl-CoA [inside] = Lauroyl-CoA [outside]
